Relations of Homo sapiens SRGAP2C in Comparative Toxicogenomics Database, through Pathway Commons

SRGAP2C is affected by Delta(9)-tetrahydrocannabinol [PMID 16597638]; acrolein [PMID 32699268]; alpha-pinene [PMID 32699268]; aristolochic acid A [PMID 33212167]; benzo[a]pyrene diol epoxide I [PMID 19150397, 20018196]; doxorubicin [PMID 29803840]; ethyl methanesulfonate [PMID 23649840]; formaldehyde [PMID 23649840]; leflunomide [PMID 28988120]; methyl methanesulfonate [PMID 23649840]; ozone [PMID 32699268]; paracetamol [PMID 21420995]; sodium arsenite [PMID 34032870]; sodium dodecyl sulfate [PMID 31734321]; valproic acid [PMID 19101580, 23179753]; volatile organic compound [PMID 32699268].